MYL6B (myosin, light chain 6B, alkali, smooth muscle and non-muscle)
Signalling relations curated in SPIKE. Organism: Homo sapiens.

Member of: ELC (muscle) (family); ELC (family)
Interacts with: MPRIP [PMID 14743216]; RIPK3 (Y2H) [PMID 14743216, 17145710]